# Elpamotide (JAN/INN)
KEGG drug D09995

Properties:
  Formula: C47H76N16O13
  Exact mass: 1072.5778
  Mol weight: 1073.21
  Type: Peptide
  Sequence: Arg Phe Val Pro Asp Gly Asn Arg Ile

Efficacy:
  Antineoplastic, Angiogenesis inhibitor

Comment:
  Peptide vaccine

Cross-references:
  PubChem: 135626716
  LigandBox: D09995
